Target: KRT4
Organism: Homo sapiens
Identifier: P19013
Protein name: Keratin, type II cytoskeletal 4

Regulation collected from pathway and interaction resources:
- KLF4 (Krueppel-like factor 4) induces transcription of KRT4 [ExTRI, GEREDB, NTNU.Curated; PMID 10802067, 14647409]
- ELF3 (ETS-related transcription factor Elf-3) represses transcription of KRT4 [ExTRI, SIGNOR, TRRUST, DoRothEA confidence D; PMID 10773884]
- KLF6 (Krueppel-like factor 6) induces transcription of KRT4 [ExTRI, NTNU.Curated; PMID 10802067]
- Binding partners, no direction known: KRT13 [HuRI, IntAct; PMID 31515488, 32296183]; KRT15 [HuRI, IntAct; PMID 25416956, 32296183]; KRT33B [HuRI, IntAct; PMID 25416956, 31515488, 32296183]; KRT38 [HuRI, IntAct; PMID 25416956, 29892012, 31515488, 32296183]; KRT40 [HuRI, IntAct; PMID 25416956, 31515488, 32296183]; TRIM54 [HuRI, IntAct; PMID 31391242, 32296183]

Intercellular roles and location: intracellular, transmembrane